Comparative signaling pathways of IL-6, PAI-1 and MCP-1
Adipokines and Bacterial Metabolites: A Pivotal Molecular Bridge Linking Obesity and Gut Microbiota Dysbiosis to Target. Teva Turpin, et al. Biomolecules. 2023 Dec;13(12). PMC10742113, F2

Comparative signaling pathways of IL-6, PAI-1 and MCP-1. IL-6, PAI-1 and MCP-1 bind to IL-6R/sIL-6R, LRP and CCR2, respectively. Subsequently, JAK2 phosphorylates two STAT3 molecules, resulting in STAT3 dimerization, DNA binding and transcription of target genes. For instance, in the IL-6 signaling pathway, this leads to SOCS3 induction which enacts a negative feedback on JAK2/STAT3 signaling. The interaction of IL-6 with IL-6R/sIL-6R activates PI3K/Akt and MAPK pathways that induce JNK, PTP1B and SOCS3, thus promoting inflammation, oxidative stress, insulin resistance and vascular disorder (green). The PAI-1 signaling pathway contributes to insulin resistance and suppresses adipogenesis (purple). Via the MCP-1 signaling pathway, the dimerized STAT3 activates G proteins, subsequently triggering PI3K/Akt, RAS/RAF/MEK/ERK and adenylyl cyclase (AC) pathways. This causes macrophage infiltration and insulin resistance (orange)

Candidate Homo sapiens genes, from OCR of the figure and alias matching: JAK2, SOCS3, STAT3, CCR2
